Reaction: CMP + phosphatidylserine dioctadec-11-enoyl = CDP-1,2-dioctadec-11-enoylglycerol + L-serine
Not balanced or not checked.
Compounds:
- CMP (MNXM1103302; chebi:60377), C9H12N3O8P, charge -2, SMILES NC1=NC(=O)N([C@@H]2O[C@H](COP(=O)([O-])[O-])[C@@H](O)[C@H]2O)C=C1
- phosphatidylserine dioctadec-11-enoyl (MNXM92578; seedM:cpd15558)
- CDP-1,2-dioctadec-11-enoylglycerol (MNXM736321; seedM:cpd15420)
- L-serine (MNXM737787; chebi:33384), C3H7NO3, charge 0, SMILES [NH3+][C@@H](CO)C(=O)[O-]

The same reaction in each source database:
- ModelSEED: L-Serine + CDP-1,2-dioctadec-11-enoylglycerol = CMP + 2 H+ + phosphatidylserine dioctadec-11-enoyl

Names: Phosphatidylserine syntase (n-C18:1); PSSA181; CDP-diacylglycerol--serine O-phosphatidyltransferase
EC numbers: 2.7.8.8 (CDP-diacylglycerol--serine O-phosphatidyltransferase)
Source identifiers: ModelSEED rxn09211
MetaNetX MNXR135989
